MNXR153466: reaction in the MetaNetX namespace

Reaction: 5-methyltetrahydrosarcinapterin + Coenzyme ferredoxin 420-2 (oxidized) = N5,N10-methylene-5,6,7,8-tetrahydromethanopterin + Coenzyme ferredoxin 420-2 (reduced)
Not balanced or not checked.
Compounds:
- 5-methyltetrahydrosarcinapterin (MNXM38238; chebi:64267), C36H50N7O19P, charge -4, SMILES C[C@@H]1NC2=C(C(=O)NC(N)=N2)N(C)[C@H]1[C@@H](C)NC1=CC=C(C[C@H](O)[C@H](O)[C@H](O)CO[C@H]2O[C@H](COP(=O)([O-])O[C@@H](CCC(=O)[O-])C(=O)N[C@@H](CCC(=O)[O-])C(=O)[O-])[C@@H](O)[C@H]2O)C=C1
- Coenzyme ferredoxin 420-2 (oxidized) (MNXM735034; biggM:f420_2)
- N5,N10-methylene-5,6,7,8-tetrahydromethanopterin (MNXM7580; biggM:mleneh4spt)
- Coenzyme ferredoxin 420-2 (reduced) (MNXM89983; biggM:f420_2h2)

The same reaction in each source database:
- BiGG F4MTSPR: Coenzyme ferredoxin 420-2 (oxidized) + N5-methyl-tetrahydrosarcinapterin = Coenzyme ferredoxin 420-2 (reduced) + N5,N10-methylene-5,6,7,8-tetrahydromethanopterin
